# HLo7
KEGG compound C07596

## Properties
  Formula: C15H17N5O4. 2I
  Exact mass: 584.937
  Mol weight: 585.1355

## Cross-references
  CAS: 120103-35-7
  PubChem: 9798
  ChEBI: 5592
  NIKKAJI: J400.183D
